Reaction catalysed:
- (4,5-dihydro-5-oxofuran-2-yl)-acetate + H2O = 3-oxoadipate + H(+)
Rhea reactions: (4,5-dihydro-5-oxofuran-2-yl)-acetate + H2O = 3-oxoadipate + H(+) (RHEA:10184)
Pathways recorded on its proteins:
- Aromatic compound metabolism; beta-ketoadipate pathway; 3-oxoadipate from 5-oxo-4,5-dihydro-2-furylacetate (3)
- Aromatic compound metabolism; beta-ketoadipate pathway; 5-oxo-4,5-dihydro-2-furylacetate from 3-carboxy-cis,cis-muconate (1)

Swiss-Prot proteins (3 in 2 organisms):
- Acinetobacter baylyi (strain ATCC 33305 / BD413 / ADP1): pcaD (Q59093), catD (P00632)
- Rhodococcus jostii (strain RHA1): pcaL (C0HMM1)

This is EC 3.1.1.24, 3-oxoadipate enol-lactonase.
Other names: 3-ketoadipate enol-lactonase; 3-oxoadipic enol-lactone hydrolase; beta-ketoadipate enol-lactone hydrolase; beta-ketoadipic enol-lactone hydrolase; carboxymethylbutenolide lactonase
Class: Hydrolases (EC 3.-.-.-) > Acting on ester bonds (EC 3.1.-.-) > Carboxylic ester hydrolases (EC 3.1.1.-)
Comments:
- Acts on the product of EC 4.1.1.44.
- Formerly EC 3.1.1.16.
